# CK2 alpha

Organism: Homo sapiens
Source: Phospho.ELM

Substrates and sites (57):
- IFI16 (interferon gamma inducible protein 16): S132 ATPGAQKRKKSTKEKAGPKGS; PMID 11115400
- F5 (coagulation factor V): S720 HDRLEPEDEESDADYDYQNRL; PMID 9525959
- SSRP1 (structure specific recognition protein 1): S510 SASSSSNEGDSDRDEKKRKQL; S688 SKKKRRRSEDSEEEELASTPP; PMID 15659405
- HSP90AA1 (heat shock protein 90 alpha family class A member 1): S263 EDKPEIEDVGSDEEEEKKDGD; PMID 2492519
- BCR (BCR activator of RhoGEF and GTPase): S1264 AIPAPDSKRQSILFSTEV; PMID 11084041
- NFKBIA (NFKB inhibitor alpha): S283 TLENLQMLPESEDEESYDTES; S288 QMLPESEDEESYDTESEFTEF; T291 PESEDEESYDTESEFTEFTED; S293 SEDEESYDTESEFTEFTEDEL; PMID 8622692, 12167702
- ERCC3 (ERCC excision repair 3, TFIIH core complex helicase subunit): S751 SRRFGTMSSMSGADDTVYMEY; PMID 15549133
- CD5 (CD5 molecule): S482 LHRSSMQPDNSSDSDYDLHGA; S483 HRSSMQPDNSSDSDYDLHGAQ; S485 SSMQPDNSSDSDYDLHGAQRL; PMID 9834084
- CDC25B (cell division cycle 25B): S186 RKSEAGSGAASSSGEDKENDG; S187 KSEAGSGAASSSGEDKENDGF; PMID 12527891
- MYCN (MYCN proto-oncogene, bHLH transcription factor): S261 ALSTSGEDTLSDSDDEDDEEE; S263 STSGEDTLSDSDDEDDEEEDE; PMID 1425701
- XRCC1 (X-ray repair cross complementing 1): S475 QEDIDIEGVQSEGQDNGAEDS; S485 SEGQDNGAEDSGDTEDELRRV; T488 QDNGAEDSGDTEDELRRVAEQ; S518 EENGEDPYAGSTDENTDSEEH; T519 ENGEDPYAGSTDENTDSEEHQ; T523 DPYAGSTDENTDSEEHQEPPD; S525 YAGSTDENTDSEEHQEPPDLP; PMID 15066279
- TLE1 (TLE family member 1, transcriptional corepressor): S239 VDDKDSSHYDSDGDKSDDNLV; PMID 15367661
- PTPRC (protein tyrosine phosphatase receptor type C): S999 LEMSKESEHDSDESSDDDSDS; S1002 SKESEHDSDESSDDDSDSEEP; S1003 KESEHDSDESSDDDSDSEEPS; S1007 HDSDESSDDDSDSEEPSKYIN; PMID 10066810
- WAS (WASP actin nucleation promoting factor): S484 MQKRSRAIHSSDEGEDQAGDE; PMID 12769847
- SRPK1 (SRSF protein kinase 1): S222 LPEQEEEILGSDDDEQEDPND; S726 ATGDYLFEPHSGEEYTRDEDH; PMID 12565829
- CDK1 (cyclin dependent kinase 1): S39 VVAMKKIRLESEEEGVPSTAI; PMID 1400350
- HSP90AB1 (heat shock protein 90 alpha family class B member 1): S226 YLEKEREKEISDDEAEEEKGE; S255 EEKPKIEDVGSDEEDDSGKDK; PMID 2492519
- PKD2 (polycystin 2, transient receptor potential cation channel): S812 SRSFPRSLDDSEEDDDEDSGH; PMID 14742446
- BIK (BCL2 interacting killer): S35 PTMEVLGMTDSEEDLDPMEDF; PMID 11084041
- C1R (complement C1r): S206 ELYTEASGYISSLEYPRSYPP; PMID 8635594
- STC2 (stanniocalcin 2): S288 GLGAQGPSGSSEWEDEQSEYS; PMID 10947959
- MAPK9 (mitogen-activated protein kinase 9): T404 NDISSMSTEQTLASDTDSSLD; S407 SSMSTEQTLASDTDSSLDAST; PMID 11062067
- MYB (MYB proto-oncogene, transcription factor): S11 MARRPRHSIYSSDEDDEDFEM; S12 ARRPRHSIYSSDEDDEDFEMC; PMID 11313925, 7735324
- RNF7 (ring finger protein 7): T10 MADVEDGEETCALASHSGSS; PMID 12748192
- FAF1 (Fas associated factor 1): S289 EEQITDVHMVSDSDGDDFEDA; S291 QITDVHMVSDSDGDDFEDATE; PMID 11378439, 12832043
- CDC37 (cell division cycle 37, HSP90 cochaperone): S13 DYSVWDHIEVSDDEDETHPNI; PMID 12930845, 15082798
- VDR (vitamin D receptor): S208 DSSSFSNLDLSEEDSDDPSVT; PMID 8622969, 8384219
- TFPI (tissue factor pathway inhibitor): S30 NLAPAPLNADSEEDEEHTIIT; PMID 2122883
- DDIT3 (DNA damage inducible transcript 3): S14 ESLPFSFGTLSSWELEAWYED; S15 SLPFSFGTLSSWELEAWYEDL; S31 WYEDLQEVLSSDENGGTYVSP; PMID 12876286
- ABCA1 (ATP binding cassette subfamily A member 1): T1242 LGISSYGISETTLEEIFLKVA; T1243 GISSYGISETTLEEIFLKVAE; S1255 EEIFLKVAEESGVDAETSDGT; PMID 15218032
- HNRNPA1 (heterogeneous nuclear ribonucleoprotein A1): S199 ASSSQRGRSGSGNFGGGRGGG; PMID 8451194
- EIF5 (eukaryotic translation initiation factor 5): S389 IKWLKEAEEESSGGEEEDEDE; S390 KWLKEAEEESSGGEEEDEDEN; PMID 16227438
- VTN (vitronectin): T69 KPQVTRGDVFTMPEDEYTVYD; T76 DVFTMPEDEYTVYDDGEEKNN; PMID 9733784
- MEF2A (myocyte enhancer factor 2A): S289 PSSKGMMPPLSEEEELELNTQ; PMID 12586839
- PSEN2 (presenilin 2): S7 MLTFMASDSEEEVCDER; S9 MLTFMASDSEEEVCDERTS; S330 DPEMEEDSYDSFGEPSYPEVF; S335 EDSYDSFGEPSYPEVFEPPLT; PMID 8972483, 9558331
- HDAC1 (histone deacetylase 1): S421 DKRIACEEEFSDSEEEGEGGR; S423 RIACEEEFSDSEEEGEGGRKN; PMID 11602581
- PIP4K2A (phosphatidylinositol-5-phosphate 4-kinase type 2 alpha): S304 EENDGEEEGESDGTHPVGTPP; PMID 10508590
- HSF1 (heat shock transcription factor 1): T142 IRQDSVTKLLTDVQLMKGKQE; PMID 12659875
- PTEN (phosphatase and tensin homolog): S370 SSSTSVTPDVSDNEPDHYRYS; S380 SDNEPDHYRYSDTTDSDPENE; T382 NEPDHYRYSDTTDSDPENEPF; S385 DHYRYSDTTDSDPENEPFDED; PMID 16107342, 11035045
- TOP2A (DNA topoisomerase II alpha): S1377 KELKPQKSVVSDLEADDVKGS; S1525 AKKPIKYLEESDEDDLF; PMID 7961967
- SRF (serum response factor): S77 TPAPTAGALYSGSEGDSESGE; S79 APTAGALYSGSEGDSESGEEE; S83 GALYSGSEGDSESGEEEELGA; PMID 2046671
- PTGES3 (prostaglandin E synthase 3): S113 FNNWKDWEDDSDEDMSNFDRF; S118 DWEDDSDEDMSNFDRFSEMMN; PMID 15040786
- CDC34 (cell division cycle 34, ubiquitin conjugating enzyme): S231 DSCFGDDEDDSGTEES; PMID 11546811, 12037680
- SNCA (synuclein alpha): S129 DPDNEAYEMPSEEGYQDYEPE; PMID 10617630
- MAX (MYC associated transcriptional regulator X): S2 MSDNDDIEVESD; S11 MSDNDDIEVESDEEQPRFQSA; PMID 8247525, 7735324
- JUN (Jun proto-oncogene, AP-1 transcription factor subunit): T231 RLQALKEEPQTVPEMPGETPP; PMID 11075956
- RNPS1 (RNA binding protein with serine rich domain 1): S53 SKDKGATKESSEKDRGRDKTR; PMID 15684395
- IGF2R (insulin like growth factor 2 receptor): S2409 LSSLHGDDQDSEDEVLTIPEV; S2484 STKLVSFHDDSDEDLLHI; PMID 8318012
- UBE2R2 (ubiquitin conjugating enzyme E2 R2): S233 EDADCYDDDDSGNEES; PMID 12037680
- SSB (small RNA binding exonuclease protection factor La): S366 QFQGKKTKFASDDEHDEHDEN; PMID 15485924, 9054510
- RELA (RELA proto-oncogene, NF-kB subunit): S529 GAPGLPNGLLSGDEDFSSIAD; PMID 10938077
- PGR (progesterone receptor): S81 DEKTQDQQSLSDVEGAYSRAE; PMID 7983041
- AKT1 (AKT serine/threonine kinase 1): S129 DFRSGSPSDNSGAEEMEVSLA; PMID 15818404
- ARRB2 (arrestin beta 2): T382 NLIEFDTNYATDDDIVFEDFA; PMID 11877451
- HDAC2 (histone deacetylase 2): S394 AIPEDAVHEDSGDEDGEDPDK; PMID 12082111
- GMFB (glia maturation factor beta): S53 VVLDEELEGISPDELKDELPE; PMID 9030586
- TCF4 (transcription factor 4): S54 HFTGSNVEDRSSSGSWGNGGH; S55 FTGSNVEDRSSSGSWGNGGHP; S56 TGSNVEDRSSSGSWGNGGHPS; PMID 11711551
